Methylglyoxal degradation in Saccharomyces cerevisiae (strain ATCC 204508 / S288c) (Baker's yeast)

Class: Secondary metabolite metabolism

Sub-pathway: (R)-lactate from methylglyoxal
Step 1 of 2: Glyoxalase I, gene GLO1 (YML004C), UniProt P50107, EC 4.4.1.5
  (R)-S-lactoylglutathione = methylglyoxal + glutathione [RHEA:19069] PMID:11050082, PMID:8824231
  Cofactors: Zn(2+)
  Evidence for the pathway: experimental (PMID:11050082, PMID:8824231)
Step 2 of 2: Hydroxyacylglutathione hydrolase, cytoplasmic isozyme, gene GLO2 (YDR272W), UniProt Q05584, EC 3.1.2.6
  an S-(2-hydroxyacyl)glutathione + H2O = a 2-hydroxy carboxylate + glutathione + H(+) [RHEA:21864] PMID:10600466
  (R)-S-lactoylglutathione + H2O = (R)-lactate + glutathione + H(+) [RHEA:25245] PMID:10600466
  Cofactors: Zn(2+)
  Regulation: Inhibited by various thiol compounds such as glutathione and coenzyme A.
  Location: Cytoplasm
  Evidence for the pathway: curator inference (PMID:9261170)
Step 2 of 2: Hydroxyacylglutathione hydrolase, mitochondrial, gene GLO4 (YOR040W), UniProt Q12320, EC 3.1.2.6
  an S-(2-hydroxyacyl)glutathione + H2O = a 2-hydroxy carboxylate + glutathione + H(+) [RHEA:21864] PMID:10600466
  (R)-S-lactoylglutathione + H2O = (R)-lactate + glutathione + H(+) [RHEA:25245] PMID:10600466
  Cofactors: Zn(2+)
  Regulation: Inhibited by various thiol compounds such as glutathione and coenzyme A.
  Location: Mitochondrion matrix
  Evidence for the pathway: curator inference (PMID:9261170)
